Relations of Homo sapiens KAZALD1 in Comparative Toxicogenomics Database, through Pathway Commons
Pathway Commons computed the links between genes from records about chemicals. Many just mean that two genes share a chemical or a treatment in the cited papers.

KAZALD1 has its expression controlled by INS [PMID 28628672].
KAZALD1 is affected by 3-isobutyl-1-methyl-7H-xanthine [PMID 28628672]; Arsenic [PMID 25304211]; Copper [PMID 20971185]; Delta(9)-tetrahydrocannabinol [PMID 29691375]; N(alpha)-methyl-L-tryptophan [PMID 31054353]; Resveratrol [PMID 23557933]; S-(1,2-dichlorovinyl)-L-cysteine [PMID 35811015]; all-trans-retinoic acid [PMID 20488242, 23830798]; benzo[a]pyrene [PMID 21871943, 22316170, 26238291, 27901495]; bisphenol A [PMID 28628672, 30903817, 31601247]; copper(II) sulfate [PMID 19549813]; dexamethasone [PMID 28628672]; doxorubicin [PMID 29803840]; fulvestrant [PMID 31601247]; hydrogen peroxide [PMID 20044591]; indometacin [PMID 28628672]; lead(0) [PMID 28903495]; menadione [PMID 20044591]; progesterone [PMID 21540246]; rotenone [PMID 29955902]; silicon dioxide [PMID 25895662]; sodium arsenite [PMID 34032870]; sunitinib [PMID 31533062]; temozolomide [PMID 31758290]; triclosan [PMID 30510588].
KAZALD1 is affected by troglitazone [PMID 19140230]; urethane [PMID 28818685]; valproic acid [PMID 29154799].